Reaction: NADH + H(+) + D-arabinono-1,4-lactone = alpha-D-arabinofuranose + NAD(+)
Mass and charge balanced.
Compounds:
- NADH (MNXM10; chebi:57945), C21H27N7O14P2, charge -2, SMILES NC(=O)C1=CN([C@@H]2O[C@H](COP(=O)([O-])OP(=O)([O-])OC[C@H]3O[C@@H](N4C=NC5=C4N=CN=C5N)[C@H](O)[C@@H]3O)[C@@H](O)[C@H]2O)C=CC1
- H(+) (MNXM1; mnx:PROTON), H, charge 1, SMILES [H+]
- D-arabinono-1,4-lactone (MNXM778; chebi:16292), C5H8O5, charge 0, SMILES O=C1O[C@H](CO)[C@@H](O)[C@@H]1O
- alpha-D-arabinofuranose (MNXM491239; chebi:145590), C5H10O5, charge 0, SMILES OC[C@H]1O[C@H](O)[C@@H](O)[C@@H]1O
- NAD(+) (MNXM8; chebi:57540), C21H26N7O14P2, charge -1, SMILES NC(=O)C1=CC=C[N+]([C@@H]2O[C@H](COP(=O)([O-])OP(=O)([O-])OC[C@H]3O[C@@H](N4C=NC5=C4N=CN=C5N)[C@H](O)[C@@H]3O)[C@@H](O)[C@H]2O)=C1

The same reaction in each source database:
- ModelSEED: NAD + alpha-D-arabinofuranose = NADH + H+ + D-Arabinono-1,4-lactone

Names: D-arabinose 1-dehydrogenase [NAD(P)]; 1.1.1.117-RXN.c.metaexp.CPD-12044_NAD_NADH; D-arabinose 1-dehydrogenase [NAD(P)+]; D-arabinose:NAD(P)+ 1-oxidoreductase; D-arabinose 1-dehydrogenase [NAD(P)(+)]
EC numbers: 1.1.1.117 (D-arabinose 1-dehydrogenase [NAD(P)(+)])
Source identifiers: ModelSEED rxn35586
MetaNetX MNXR180974
